SacP-EIIBC (cpd16158) in ModelSEED biochemistry

Formed in:
- Sucrose [inside] + SacP-EIIBC-phosphate [outside] <=> 6-Phosphosucrose [outside] + SacP-EIIBC [outside] (rxn11181)
Consumed in:
- BglP-EIIA-phosphate + SacP-EIIBC <=> BglP-EIIA + SacP-EIIBC-phosphate (rxn11075)
- SacP-EIIBC + PtsG-EIIA-phosphate <=> SacP-EIIBC-phosphate + PtsG-EIIA (rxn11171)
- SacP-EIIBC + YpqE-EIIA-phosphate <=> SacP-EIIBC-phosphate + YpqE-EIIA (rxn11194)